Cibacron Blue F 3GA
Oryctolagus cuniculus, Comparative Toxicogenomics Database, MeSH C012842

Cibacron Blue F 3GA results in decreased activity of protein:
- GSTM1 (PMID 7733673)

Interactions in context:
- Cibacron Blue F 3GA inhibits the reaction [GSTM1 protein affects the metabolism of Dinitrochlorobenzene] (PMID 7733673)
